tetrabromophthalic anhydride
Cavia porcellus, Comparative Toxicogenomics Database, MeSH C016133

Interactions in context:
- tetrabromophthalic anhydride binds to and results in increased activity of AHR protein (PMID 15099731)
